Ponce-de-Léon2013 - Genome scale metabolic model for Blattabacterium cuenoti (iMP240) (BioModels MODEL1311070000): Arginine and Proline Metabolism
Organism: Blattabacterium cuenoti
11 reactions and 12 genes.

1. acetylornithine deacetylase, EC 3.5.1.16
   N2-Acetyl-L-ornithine_C7H14N2O3 + H2O_H2O => Acetate_C2H3O2 + Ornithine_C5H13N2O2  (cytosol)
   Genes: BLBBGE_320

2. ornithine carbamoyltransferase, EC 2.1.3.3
   L-Citrulline_C6H13N3O3 + H+_H + Phosphate_HO4P <=> Carbamoyl phosphate_CH2NO5P + Ornithine_C5H13N2O2  (cytosol)
   Genes: BLBBGE_318

3. acetylornithine transaminase, EC 2.6.1.11
   N2-Acetyl-L-ornithine_C7H14N2O3 + 2-Oxoglutarate_C5H4O5 <=> N-Acetyl-L-glutamate 5-semialdehyde_C7H10NO4 + L-Glutamate_C5H8NO4  (cytosol)
   Genes: BLBBGE_315 or BLBBGE_623

4. N-acetyl-g-glutamyl-phosphate reductase, EC 1.2.1.38
   N-Acetyl-L-glutamate 5-semialdehyde_C7H10NO4 + Nicotinamide adenine dinucleotide phosphate_C21H25N7O17P3 + Phosphate_HO4P <=> N-Acetyl-L-glutamyl 5-phosphate_C7H9NO8P + H+_H + Nicotinamide adenine dinucleotide phosphate - reduced_C21H26N7O17P3  (cytosol)
   Genes: BLBBGE_314

5. arginine decarboxylase, EC 4.1.1.19
   L-Arginine_C6H15N4O2 + H+_H => Agmatine_C5H16N4 + CO2_CO2  (cytosol)
   Genes: BLBBGE_060

6. agmatinase, EC 3.5.3.11
   Agmatine_C5H16N4 + H2O_H2O => Putrescine_C4H14N2 + Urea_CH4N2O  (cytosol)
   Genes: BLBBGE_059

7. N-acetylglutamate synthase, EC 2.3.1.1
   Acetyl-CoA_C23H34N7O17P3S + L-Glutamate_C5H8NO4 => N-Acetyl-L-glutamate_C7H9NO5 + Coenzyme A_C21H32N7O16P3S + H+_H  (cytosol)
   Genes: BLBBGE_364

8. acetylglutamate kinase, EC 2.7.2.8
   N-Acetyl-L-glutamate_C7H9NO5 + ATP_C10H12N5O13P3 => N-Acetyl-L-glutamyl 5-phosphate_C7H9NO8P + ADP_C10H12N5O10P2  (cytosol)
   Genes: BLBBGE_319

9. argininosuccinate synthase, EC 6.3.4.5
   L-Aspartate_C4H6NO4 + ATP_C10H12N5O13P3 + L-Citrulline_C6H13N3O3 => AMP_C10H12N5O7P + N(omega)-(L-Arginino)succinate_C10H17N4O6 + H+_H + Diphosphate_HO7P2  (cytosol)
   Genes: BLBBGE_313

10. argininosuccinate lyase, EC 4.3.2.1
   N(omega)-(L-Arginino)succinate_C10H17N4O6 => L-Arginine_C6H15N4O2 + Fumarate_C4H2O4  (cytosol)
   Genes: BLBBGE_364

11. carbamoyl-phosphate synthase (glutamine-hydrolysing), EC 6.3.5.5
   2 ATP_C10H12N5O13P3 + L-Glutamine_C5H10N2O3 + H2O_H2O + Bicarbonate_CHO3 => 2 ADP_C10H12N5O10P2 + Carbamoyl phosphate_CH2NO5P + L-Glutamate_C5H8NO4 + 2 H+_H + Phosphate_HO4P  (cytosol)
   Genes: BLBBGE_316 and BLBBGE_317

Genes: BLBBGE_319, BLBBGE_364, BLBBGE_320, BLBBGE_315, BLBBGE_623, BLBBGE_059, BLBBGE_314, BLBBGE_060, BLBBGE_313, BLBBGE_316, BLBBGE_317, BLBBGE_318